Organism: Bos taurus
Type: enzyme
EC: 1.8.1.9
General function: Involved in selenium binding
Specific function: Selenoprotein with thioredoxin reductase-like oxidoreductase activity (By similarity). Protects dopaminergic neurons against oxidative stress ans cell death (By similarity). Involved in ADCYAP1/PACAP-induced calcium mobilization and neuroendocrine secretion (By similarity). Plays a role in fibroblast anchorage and redox regulation (By similarity). In gastric smooth muscle, modulates the contraction processes through the regulation of calcium release and MYLK activation (By similarity). In pancreatic islets, involved in the control of glucose homeostasis, contributes to prolonged ADCYAP1/PACAP-induced insulin secretion (By similarity).

## Associated metabolites
Selenium; Selenocysteine

Protein: Selenoprotein T (gene SELT, UniProt A6QP01, BMDBP01619)